Reaction: NADH + CO2 + 3-(4-hydroxyphenyl)pyruvate = prephenate + NAD(+)
Mass and charge balanced.

The same reaction in each source database:
- BiGG: 3-(4-Hydroxyphenyl)pyruvate + CO2 CO2 + Nicotinamide adenine dinucleotide - reduced = Nicotinamide adenine dinucleotide + Prephenate
- KEGG: Prephenate + NAD+ <=> 3-(4-Hydroxyphenyl)pyruvate + CO2 + NADH + H+
- MetaCyc: prephenate + NAD+ => 3-(4-hydroxyphenyl)pyruvate + CO2 + NADH
- Rhea: prephenate + NAD(+) = 3-(4-hydroxyphenyl)pyruvate + CO2 + NADH
- SABIO-RK: NAD+ + Prephenate = NADH + H+ + CO2 + 3-(4-Hydroxyphenyl)pyruvate
- ModelSEED: NAD + Prephenate = NADH + CO2 + p-hydroxyphenylpyruvate
- VMH: Nicotinamide adenine dinucleotide + Prephenate => Nicotinamide adenine dinucleotide - reduced + Carbon dioxide + 3-(4-hydroxyphenyl)pyruvate

Names: Prephenate dehydrogenase; Prephenate:NAD+ oxidoreductase(decarboxylating); prephenate:NAD+ oxidoreductase(decarboxylating); Hydroxyphenylpyruvate synthase; Prephanate dehydrogenase; R01728; chorismate mutase-prephenate dehydrogenase; hydroxyphenylpyruvate synthase; prephenate dehydrogenase; prephenate:NAD+ oxidoreductase (decarboxylating); prephenatedehydrogenase; PREPHENATEDEHYDROG-RXN.d; rxn532_m
EC numbers: 1.3.1.12 (prephenate dehydrogenase)
Source identifiers: BiGG PPND, BiGG PPOR_1, KEGG R01728, MetaCyc PREPHENATEDEHYDROG-RXN, Rhea 13869, SABIO-RK 1839, ModelSEED rxn01268, ModelSEED rxn28086, ModelSEED rxn33078, VMH PPND
MetaNetX MNXR146103
